Pathway: L-isoleucine biosynthesis
Organism: Pseudoalteromonas atlantica (strain T6c / ATCC BAA-1087)

Class: Amino-acid biosynthesis

Sub-pathway: L-isoleucine from 2-oxobutanoate
Step 2 of 4: Ketol-acid reductoisomerase (NADP(+)), gene ilvC (Patl_4255), UniProt Q15MY4, EC 1.1.1.86
  (2R)-2,3-dihydroxy-3-methylbutanoate + NADP(+) = (2S)-2-acetolactate + NADPH + H(+) [RHEA:22068]
  (2R,3R)-2,3-dihydroxy-3-methylpentanoate + NADP(+) = (S)-2-ethyl-2-hydroxy-3-oxobutanoate + NADPH + H(+) [RHEA:13493]
  Cofactors: Mg(2+)
  Evidence for the pathway: by sequence model
Step 3 of 4: Dihydroxy-acid dehydratase, gene ilvD (Patl_4250), UniProt Q15MY9, EC 4.2.1.9
  (2R)-2,3-dihydroxy-3-methylbutanoate => 3-methyl-2-oxobutanoate + H2O [RHEA:24809]
  (2R,3R)-2,3-dihydroxy-3-methylpentanoate => (S)-3-methyl-2-oxopentanoate + H2O [RHEA:27694]
  Cofactors: [2Fe-2S] cluster, Mg(2+)
  Function: Functions in the biosynthesis of branched-chain amino acids. Catalyzes the dehydration of (2R,3R)-2,3-dihydroxy-3-methylpentanoate (2,3-dihydroxy-3-methylvalerate) into 2-oxo-3-methylpentanoate (2-oxo-3-methylvalerate) and of (2R)-2,3-dihydroxy-3-methylbutanoate (2,3-dihydroxyisovalerate) into 2-oxo-3-methylbutanoate (2-oxoisovalerate), the penultimate precursor to L-isoleucine and L-valine, respectively.
  Evidence for the pathway: by sequence model
